Pantothenate and CoA biosynthesis in Zea mays
Subsystem of Published model iRS1563, a genome-scale metabolic model of Zea mays. It holds 8 reactions and 14 genes.
The model file names no subsystems; reactions are grouped by the subsystem or pathway that their identifiers have in BiGG, VMH, KEGG or MetaCyc, so a group may be only a fragment of its pathway.

1. pyruvate:pyruvate acetaldehydetransferase (decarboxylating); 2-acetolactate pyruvate-lyase (carboxylating)
   2 Pyruvate -> CO2 + 2-Acetolactate  (cytoplasm)
   Genes: LOC100272302 or LOC100216827 or LOC100272302 or LOC100216827 or GRMZM2G015418

2. 2,3-Dihydroxy-3-methylbutanoate:NADP+ oxidoreductase (isomerizing)
   NADPH + H+ + 2-Acetolactate -> NADP+ + 2,3-Dihydroxy-3-methylbutanoate  (cytoplasm)
   Genes: LOC100194128

3. 2,3-Dihydroxy-3-methylbutanoate hydro-lyase
   2,3-Dihydroxy-3-methylbutanoate -> H2O + 3-Methyl-2-oxobutanoic acid  (cytoplasm)
   Genes: LOC100284047

4. 5,10-Methylenetetrahydrofolate:3-methyl-2-oxobutanoate hydroxymethyltransferase
   H2O + 3-Methyl-2-oxobutanoic acid + 5,10-Methylenetetrahydrofolate <-> Tetrahydrofolate + 2-Dehydropantoate  (cytoplasm)
   Genes: (LOC100279293 and LOC100383593 and GRMZM2G428518) and LOC100279267

5. (R)-Pantoate:NADP+ 2-oxidoreductase
   NADP+ + (R)-Pantoate <-> NADPH + H+ + 2-Dehydropantoate  (cytoplasm)
   Genes: LOC100283138

6. ATP:dephospho-CoA 3'-phosphotransferase
   ATP + Dephospho-CoA -> ADP + CoA + 2 H+  (cytoplasm)
   Genes: LOC100194388 or LOC100273169

7. Dephospho-CoA nucleotidohydrolase
   H2O + Dephospho-CoA <-> AMP + 2 H+ + Pantetheine 4'-phosphate  (cytoplasm)
   Genes: LOC100382483

8. N-[(R)-4'-Phosphopantothenoyl]-L-cysteine carboxy-lyase
   H+ + (R)-4'-Phosphopantothenoyl-L-cysteine -> CO2 + Pantetheine 4'-phosphate  (cytoplasm)
   Genes: LOC100273168